Caption: Full energy profile for the hydrogenation of PhC(H)=NtBu with LiAlH4 using the imine as explicit solvent (B3PW91/6–311++G**(PCM=THF)//6–31+G**); ΔH in kcal mol−1. Pathways A (blue) and B (red) show the formation of the active catalyst: LiAlH2[N]2 (B3). Pathway C (green) represents the catalytic cycle for B3. is the catalytic cycle. Path D (grey) shows a pathway for catalyst decomposition by ortho‐metalation. The most likely intermediates are connected by solid lines.
Paper: Insights into LiAlH4 Catalyzed Imine Hydrogenation. Holger Elsen, et al. Chemistry. 2021 Jan 4;27(1):401-411. PMC7839755, S2
Pathway figure: Full energy profile for the hydrogenation of PhC(H)=NtBu with LiAlH4 using the imine as explicit solvent (B3PW91/6–311++G**(PCM=THF)//6–31+G**); ΔH in kcal mol−1
